MNXR177227: RXN-8413.c

Reaction: (9Z,12Z)-octadecadienoate = (9Z,11E,13E)-octadeca-9,11,13-trienoic acid
Not balanced or not checked.

The same reaction in each source database:
- ModelSEED rxn24908 (RXN-8413.c): Linoleate = 2 H+ + alpha-Eleostearic acid
- ModelSEED rxn24909 (RXN-8413.r): Linoleate = 2 H+ + alpha-Eleostearic acid
